Reaction: Cobalt-factor III = Cobalt-precorrin 3
Not balanced or not checked.
Compounds:
- Cobalt-factor III (MNXM1104930; keggC:C17401), C43H46CoN4O16, charge 0, SMILES C/C1=C2/N=C(/C=C3\N4[Co]N5C(=C(CCC(=O)O)C(CC(=O)O)=C15)/C=C1\N=C(/C=C\4[C@@H](CCC(=O)O)[C@]3(C)CC(=O)O)C(CC(=O)O)=C1CCC(=O)O)[C@@H](CCC(=O)O)[C@]2(C)CC(=O)O
- Cobalt-precorrin 3 (MNXM741456; keggC:C11539), C43H48CoN4O16, charge 0, SMILES C/C1=C2/N3[Co]N4C(=C(CC(=O)O)C(CCC(=O)O)=C4CC4=C(CCC(=O)O)C(CC(=O)O)=C1N4)/C=C1\N=C(/C=C\3[C@@H](CCC(=O)O)[C@]2(C)CC(=O)O)[C@@](C)(CC(=O)O)[C@@H]1CCC(=O)O

The same reaction in each source database:
- KEGG: Cobalt-factor III <=> Cobalt-precorrin 3

Names: cobalt-precorrin 3 dehydrogenase

Source identifiers: KEGG R08716
MetaNetX MNXR150402
